Bacilysin biosynthesis in Bacillus amyloliquefaciens (Bacillus velezensis)

Class: Antibiotic biosynthesis

Member: Prephenate decarboxylase, gene bacA, UniProt Q8KWT1, EC 4.1.1.100
  prephenate + H(+) = 3-[(4R)-4-hydroxycyclohexa-1,5-dien-1-yl]-2-oxopropanoate + CO2 [RHEA:33499]
  Location: Cytoplasm
  Evidence for the pathway: by similarity
Member: H2HPP isomerase, gene bacB, UniProt Q8KWT0, EC 5.3.3.19
  3-[(4R)-4-hydroxycyclohexa-1,5-dien-1-yl]-2-oxopropanoate = 3-[(1E,4R)-4-hydroxycyclohex-2-en-1-ylidene]pyruvate [RHEA:33819]
  Cofactors: Fe(2+), Co(2+)
  Location: Cytoplasm
  Function: Part of the bacABCDEF operon responsible for the biosynthesis of the nonribosomally synthesized dipeptide antibiotic bacilysin, composed of L-alanine and L-anticapsin. Bacilysin is an irreversible inactivator of the glutaminase domain of glucosamine synthetase. BacB catalyzes the allylic isomerization of the endocyclic-delta(4),delta(8)-7R-dihydro-hydroxyphenylpyruvate (en-H2HPP) to generate a mixture of 3E,7R- and 3Z, 7R-olefins of the exocyclic-delta(3),delta(5)-dihydro-hydroxyphenylpyruvate (ex-H2HPP).
  Evidence for the pathway: by similarity
Member: Dihydroanticapsin 7-dehydrogenase, gene bacC, UniProt Q8KWS9, EC 1.1.1.385
  L-dihydroanticapsin + NAD(+) = L-anticapsin + NADH + H(+) [RHEA:44628]
  Function: Part of the bacABCDEFG operon responsible for the biosynthesis of bacilysin, an irreversible inactivator of the glutaminase domain of glucosamine synthetase. Catalyzes the dehydrogenation of the C7-hydroxyl group in the 4S-tetrahydrotyrosine (4S-H4Tyr) to yield anticapsin (epoxycyclohexanonyl-Ala).
  Evidence for the pathway: curator inference (PMID:15609023)
Member: Alanine--anticapsin ligase, gene bacD, UniProt Q8KWS8, EC 6.3.2.49
  L-anticapsin + L-alanine + ATP = bacilysin + ADP + phosphate + H(+) [RHEA:44332]
  Cofactors: Mg(2+)
  Evidence for the pathway: curator inference (PMID:15609023)
